Agonism, Estrogen receptor leads to Increase, Vitellogenin synthesis in liver
Key event relationship 128, AOP-Wiki
Upstream event: Agonism, Estrogen receptor
Downstream event: Increase, Vitellogenin synthesis in liver

Taxa (evidence): zebrafish (high), fathead minnow (high)

Part of:
- Estrogen receptor agonism leading to reproductive dysfunction (AOP 29)
- Estrogen receptor agonism leading to reduced survival and population growth due to renal failure (AOP 536)
- Estrogen receptor agonism leads to reduced fecundity via increased vitellogenin in the liver (AOP 537)

Biological plausibility:
Original text - unknown contributor
High degree of plausibility in fathead minnow, zebrafish and other cyprinid species.
Added by C. Baettig June 24, 2024
In egg laying vertebrates such as fish vitellogenin (VTG) synthesis occurs in the female liver after activation of estrogen receptors (ERs), including ERα and ERβ isoforms, by endogenous steroids and a variety of exogenous chemicals that bind to ERs (e.g., Brock & Shapiro, 1983; Denslow et al., 1999; Miracle et al., 2006). In mature female fish VTG is incorporated into growing oocytes by the ovary and is converted into yolk protein. However, neither adult male fish nor juvenile fish normally produce VTG, but the hepatic ER is present in males, as are the genes that encode for vtg expression and can therefore be induced by exogenous compounds (Heppell et al., 1995).
Agonism of the ER is expected to increase vtg transcription and translation and under high estrogen stimulation the fold increase of vtg transcripts increases by orders of magnitude (Brock & Shapiro, 1983). As such, induction of VTG levels in male ﬁsh has been used extensively as a biomarker of estrogen exposure (Wheeler et al., 2005).

Empirical evidence:
Original text - unknown contributor
A wide range of studies using adult fish show that induction of plasma vitellogenin (VTG) occurs within 21 days in vivo aquatic exposure to estrogen receptor agonists (eg 17beta-estradiol and 4-tert pentylphenol) as shown during the successful validation of the OECD Test Guideline 229 and related protocols. A smaller number of experiment studies with fish have shown that within the OECD Test Guideline 2010, larval fish can also show induction of whole body VTG levels within 21 days aquatic exposure to estrogen receptor agonists.
Added by C. Baettig June 24, 2024
There are numerous publications supporting this relationship including multiple review articles (e.g., Matozzo et al., 2008; Palmer & Selcer, 1996; Verderame & Scudiero, 2017). A few specific examples are listed below.
- Estradiol and diarylpropionitrile (DPN), an ERβ selective agonist, induced a dose-dependent increase in VTG synthesis in rainbow trout hepatocytes (Leaños-Castañeda & Van Der Kraak, 2007).
- DPN has also been shown to increase ERα and vtg expression and synthesis post-injection in Mozambique tilapia in vivo (Davis et al., 2010).
- A study focusing on benzophenone derivatives found that BP1 (2,4-dihydroxybenzophenone), BP2 (2,2′,4,4′-tetrahydroxybenzophenone), and THB (2,4,4′-trihydroxybenzophenone) were human ERα (hERα) and hERβ and rainbow trout ERα (rtERα) and rtERβ agonists. To investigate ER activation profiles of the derivatives in vitro tests, i.e., competitive binding, reporter gene based assays, vitellogenin (Vtg) induction in isolated rainbow trout hepatocytes, and proliferation based assays were completed. hERβ was more strongly activated, which is an inverse finding to natural ligand 17β-estradiol (E2) where hERα is more strongly activated. BPs were more active in rtERα than in hERα assays. Significant VTG induction was detected in hERα, hERβ, rtERα, and rtERβ cultures (Molina-Molina et al., 2008).
- Tollefsen et al. (2003) looked at multiple endogenous (e.g., estrone (E1), estradiol (E2), and estriol (E3)) and exogenous estrogens (e.g., ethynyloestradiol (EE2), diethylstilbestrol (DES), genistein, zearalenone, bisphenol A) and found they induced dose-dependent VTG synthesis in Atlantic salmon hepatocytes.
- Shen et al. (2021) used in silico methods to screen 1056 pesticides for potential agonistic activity. They found 72 pesticides to be potential ER agonists, 14 of which have been previously reported as ER agonists. To test whether these pesticides were ER agonists, 10 were selected from the list, three that were previously reported as ER agonists and seven previously unreported as ER agonists. They found all 10 pesticides exhibited ERα agonistic activity in human or zebrafish cells and of the 10, seven also induced vtg1 and vtg2 mRNA in zebrafish.
- Xu et al (2020) also showed increase in plasma VTG following exposure to aryloxy-phenoxypropionate (APP) herbicides, after measuring the binding patterns of quizalofop-P-ethyl (QPE), clodinafop-propargyl (CP) and haloxyfop-P (HP) with ERα.
- In male fathead minnows exposed to E2 and 1H,1H,10H,10H-perfluorodecane-1,10-diol (FC-10 diol) for 21 days expression of hepatic esr1 and vtg were both significantly increased (Ankley et al. in prep).
- In male fathead minnows exposed to methoxychlor, a weak estrogen agonist, there was a clear induction of VTG (Ankley et al. 2001). In the same study exposure to methyltestosterone, a synthetic androgen, caused a significant induction of VTG in both male and female fathead minnows. This level of induction in female fathead minnows resulted in a dose-dependent increase in VTG, to concentrations approximately 10-fold higher than those observed in control fish. These funding were likely due to the conversion of methyltestosterone to methylestradiol (Hornung et al., 2004).

Uncertainties and inconsistencies:
Original text - unknown contributor
There are generally few inconsistencies for experimental studies using model fish species dervied from pathogen-free laboratory cultures. However, there can some uncertainties where wild fish have been used for experimental purposes.
Added by C. Baettig June 24, 2024
- Some uncertainty remains regarding which ER subtypes regulate vtg gene expression in the liver of fish. In general, the literature suggests a close interplay between ER subtypes, primarily ERα and Erβ, in the regulation of vitellogenesis. Consequently, at present, the key event relationship is generalized to impacts on all ER subtypes, even though it remains possible that impacts on a particular sub-type may drive the effect on vitellogenin transcription and translation.
- Using selective agonists and antagonists for ERα and ERβ, it was concluded that ERβ was primarily responsible for inducing vitellogenin production in rainbow trout and that compounds exhibiting ERα selectivity would not be detected using a vitellogenin ELISA bioassay (Leaños-Castañeda & Van Der Kraak, 2007). However, a subsequent study conducted in tilapia concluded that agonistic and antagonistic characteristics of mammalian, isoform-specific ER agonists and antagonists, cannot be reliably extrapolated to piscine ERs (Davis et al., 2010).
- Based on RNA interference knock-down experiments Nelson and Habibi (2010) proposed a model in which all ER subtypes are involved in E2-mediated vitellogenesis, with ERβ isoforms stimulating expression of both vitellogenin and ERα gene expression, and ERα helping to drive vitellogenesis, particularly as it becomes more abundant following sensitization.

Taxonomic applicability:
Taxonomic applicability: Oviparous vertebrates.
Life stage: This KER is applicable to all life stages following the differentiation of the liver. Larvae prior to liver differentiation should not be included.
Sex: This KER is applicable to both sexes.

References:
Navas, J.M., Segner, H. (2006) Vitellogenin synthesis in primary cultures of fish liver cells as endpoint for in vitro screening of the (anti)estrogenic activity of chemical substances. Aquatic Toxicology 80: 1-22
Thorpe, K.L., Benstead, R., Hutchinson, T.H., Tyler, C.R. (2007). Associations between altered vitellogenin concentrations and adverse health effects in fathead minnow (Pimephales promelas). Aquatic Toxicology 85: 176-183
- Brock, M. L., & Shapiro, D. (1983). Estrogen regulates the absolute rate of transcription of the Xenopus laevis vitellogenin genes. Journal of Biological Chemistry, 258(9), 5449-5455.
- Davis, L., Katsu, Y., Iguchi, T., Lerner, D., Hirano, T., & Grau, E. (2010). Transcriptional activity and biological effects of mammalian estrogen receptor ligands on three hepatic estrogen receptors in Mozambique tilapia. The Journal of steroid biochemistry and molecular biology, 122(4), 272-278.
- Denslow, N. D., Chow, M. C., Kroll, K. J., & Green, L. (1999). Vitellogenin as a biomarker of exposure for estrogen or estrogen mimics. Ecotoxicology, 8, 385-398.
- Hornung, M. W., Jensen, K. M., Korte, J. J., Kahl, M. D., Durhan, E. J., Denny, J. S., Henry, T. R., & Ankley, G. T. (2004). Mechanistic basis for estrogenic effects in fathead minnow (Pimephales promelas) following exposure to the androgen 17α-methyltestosterone: conversion of 17α-methyltestosterone to 17α-methylestradiol. Aquatic Toxicology, 66(1), 15-23. https://doi.org/https://doi.org/10.1016/j.aquatox.2003.06.004
- Leaños-Castañeda, O., & Van Der Kraak, G. (2007). Functional characterization of estrogen receptor subtypes, ERα and ERβ, mediating vitellogenin production in the liver of rainbow trout. Toxicology and applied pharmacology, 224(2), 116-125.
- Matozzo, V., Gagné, F., Marin, M. G., Ricciardi, F., & Blaise, C. (2008). Vitellogenin as a biomarker of exposure to estrogenic compounds in aquatic invertebrates: A review. Environment International, 34(4), 531-545. https://doi.org/https://doi.org/10.1016/j.envint.2007.09.008
- Miracle, A., Ankley, G., & Lattier, D. (2006). Expression of two vitellogenin genes (vg1 and vg3) in fathead minnow (Pimephales promelas) liver in response to exposure to steroidal estrogens and androgens. Ecotoxicology and environmental safety, 63(3), 337-342.
- Molina-Molina, J.-M., Escande, A., Pillon, A., Gomez, E., Pakdel, F., Cavaillès, V., Olea, N., Aït-Aïssa, S., & Balaguer, P. (2008). Profiling of benzophenone derivatives using fish and human estrogen receptor-specific in vitro bioassays. Toxicology and applied pharmacology, 232(3), 384-395.
- Nelson, E. R., & Habibi, H. R. (2010). Functional Significance of Nuclear Estrogen Receptor Subtypes in the Liver of Goldfish. Endocrinology, 151(4), 1668-1676. https://doi.org/10.1210/en.2009-1447
- Palmer, B. D., & Selcer, K. W. (1996). Vitellogenin as a biomarker for xenobiotic estrogens: a review. Environmental Toxicology and Risk Assessment: Biomarkers and Risk Assessment: Fifth Volume, 3-22.
- Shen, C., Zhu, K., Ruan, J., Li, J., Wang, Y., Zhao, M., He, C., & Zuo, Z. (2021). Screening of potential oestrogen receptor α agonists in pesticides via in silico, in vitro and in vivo methods. Environmental Pollution, 270, 116015.
- Tollefsen, K.-E., Mathisen, R., & Stenersen, J. (2003). Induction of vitellogenin synthesis in an Atlantic salmon (Salmo salar) hepatocyte culture: a sensitive in vitro bioassay for the oestrogenic and anti-oestrogenic activity of chemicals. Biomarkers, 8(5), 394-407.
- Verderame, M., & Scudiero, R. (2017). Estrogen-dependent, extrahepatic synthesis of vitellogenin in male vertebrates: A mini-review. Comptes Rendus Biologies, 340(3), 139-144. https://doi.org/https://doi.org/10.1016/j.crvi.2017.01.005
- Wheeler, J. R., Gimeno, S., Crane, M., Lopez-Juez, E., & Morritt, D. (2005). Vitellogenin: a review of analytical methods to detect (anti) estrogenic activity in fish. Toxicology Mechanisms and Methods, 15(4), 293-306.
- Xu, Y., Feng, R., Wang, L., Dong, L., Liu, R., Lu, H., & Wang, C. (2020). Computational and experimental investigations on the interactions of aryloxy-phenoxy-propionate herbicides to estrogen receptor alpha in zebrafish. Ecotoxicology and environmental safety, 189, 110003.